Organism: Aromatoleum aromaticum (strain DSM 19018 / LMG 30748 / EbN1) (Azoarcus sp. (strain EbN1))

Sub-pathway: succinate from succinyl-CoA (ligase route)
Step 1 of 1: Succinate--CoA ligase [ADP-forming] subunit beta, gene sucC (AZOSEA06810), UniProt Q5P7A7, EC 6.2.1.5
  succinyl-CoA + ADP + phosphate => succinate + ATP + CoA [RHEA:17661]
  succinyl-CoA + GDP + phosphate => GTP + succinate + CoA [RHEA:22120]
  Cofactors: Mg(2+)
  Evidence for the pathway: by sequence model

Pathway: tricarboxylic acid cycle (carbohydrate metabolism) in Aromatoleum aromaticum (strain DSM 19018 / LMG 30748 / EbN1) (Azoarcus sp. (strain EbN1)).
